Drug: Benorilate (INN)
KEGG drug D07291
Also called: Benorylate

## Properties
- Formula: C17H15NO5
- Exact mass: 313.0950
- Mol weight: 313.30

## Efficacy
- Analgesic, Anti-inflammatory, Antipyretic

## Interactions
- DDI search

## Class
- Anti-inflammatory
- DG01504  Nonsteroidal anti-inflammatory drug (NSAID)
- DG01909  Anti-inflammatory drug, salicylic acid derivatives

## Classification
- Anatomical Therapeutic Chemical (ATC) classification > N NERVOUS SYSTEM > N02 ANALGESICS > N02B OTHER ANALGESICS AND ANTIPYRETICS > N02BA Salicylic acid and derivatives > N02BA10 Benorilate
- Drug groups > Anti-inflammatory > DG01504  Nonsteroidal anti-inflammatory drug (NSAID) > DG01909  Anti-inflammatory drug, salicylic acid derivatives

## Comment
- Salicylic acid derivative
- ATC code: N02BA10

## Cross-references
- CAS: 5003-48-5
- PubChem: 51091628
- LigandBox: D07291
- NIKKAJI: J8.794G
